icam
Organism: Homo sapiens
Source: Zhong2015, functional category of intercellular communication
Parent category: cell adhesion

Members (277):
ADGRB1, ADGRE1, ADGRE2, ADGRF5, ADGRG1, ADGRL1, AFDN, ALCAM, AMIGO1, AMIGO2, AMIGO3, ASTN1, ASTN2, BCAM, BOC, CADM1, CADM2, CADM3, CADM4, CD151, CD200, CD48, CD8A, CDH1, CDH10, CDH11, CDH12, CDH13, CDH15, CDH16, CDH17, CDH18, CDH19, CDH2, CDH20, CDH22, CDH23, CDH24, CDH26, CDH3, CDH4, CDH5, CDH6, CDH7, CDH8, CDH9, CDHR1, CDHR2, CDHR3, CDHR4
CDHR5, CEACAM1, CELSR1, CELSR2, CELSR3, CERCAM, CHL1, CLSTN1, CLSTN2, CLSTN3, CNTN1, CNTN2, CNTN3, CNTN4, CNTN5, CNTN6, CNTNAP1, CNTNAP2, CNTNAP3, CNTNAP3B, CNTNAP4, CNTNAP5, CTNNA1, CTNNA2, CTNNA3, CTNNAL1, CTNNB1, CTNND1, CTNND2, DAB1, DCC, DCHS1, DCHS2, DDR1, DSCAM, DSCAML1, EDIL3, EFNA1, EFNA5, EFNB1, EFNB2, ELFN1, EPCAM, EPHA1, EPHA10, EPHA2, EPHA3, EPHA4, EPHA5, EPHA6
EPHA7, EPHA8, EPHB1, EPHB2, EPHB3, EPHB4, EPHB6, FAT1, FAT2, FAT3, FAT4, FEZ1, FLRT1, FLRT2, FLRT3, GAS6, HEPACAM, ICAM1, ICAM2, ICAM3, ICAM4, ICAM5, ICOS, IGSF11, IGSF5, IGSF9, IGSF9B, IL1RAP, IL1RAPL1, JAML, KIR2DL1, KIR2DL3, KIR2DL4, KIR2DL5A, KIR2DL5B, KIR2DS1, KIR2DS2, KIR2DS3, KIR2DS4, KIR2DS5, KIR3DL1, KIRREL2, L1CAM, LRFN1, LRFN2, LRFN3, LRFN4, LRFN5, LRRN1, LRRN2
LRRN3, LRRN4, LRRN4CL, LSAMP, MADCAM1, MAEA, MCAM, MEGF10, MEGF11, MIA3, MPL, NCAM1, NCAM2, NEO1, NFASC, NINJ1, NINJ2, NLGN1, NLGN2, NLGN3, NLGN4X, NLGN4Y, NOTCH1, NPHS1, NPTN, NRCAM, NRG1, NRP1, NRP2, NRXN1, NRXN2, NRXN3, NTM, OPCML, PCDH1, PCDH10, PCDH11X, PCDH11Y, PCDH12, PCDH15, PCDH17, PCDH18, PCDH19, PCDH20, PCDH7, PCDH8, PCDH9, PCDHA1, PCDHA10, PCDHA11
PCDHA12, PCDHA13, PCDHA2, PCDHA3, PCDHA4, PCDHA5, PCDHA6, PCDHA7, PCDHA8, PCDHA9, PCDHAC1, PCDHAC2, PCDHB1, PCDHB10, PCDHB11, PCDHB12, PCDHB13, PCDHB14, PCDHB15, PCDHB16, PCDHB18P, PCDHB2, PCDHB3, PCDHB4, PCDHB5, PCDHB6, PCDHB7, PCDHB8, PCDHB9, PCDHGA1, PCDHGA10, PCDHGA11, PCDHGA12, PCDHGA2, PCDHGA3, PCDHGA4, PCDHGA5, PCDHGA6, PCDHGA7, PCDHGA8, PCDHGA9, PCDHGB1, PCDHGB2, PCDHGB3, PCDHGB4, PCDHGB5, PCDHGB6, PCDHGB7, PCDHGC3, PCDHGC4
PCDHGC5, PODXL2, POSTN, PRPH2, PRTG, PTPRB, PTPRC, PTPRD, PTPRF, PTPRG, PTPRH, PTPRJ, PTPRK, PTPRM, PTPRO, PTPRQ, PTPRS, PTPRT, PTPRU, PTPRZ1, SDC1, SDC2, SDC3, SDC4, SDK1, SDK2, SSPN